Reaction: Hydroxymethylbilane <=> Uroporphyrinogen I + H2O
KEGG reaction R03166

[Equation]
Hydroxymethylbilane <=> Uroporphyrinogen I + H2O

[Compounds]
- H2O (C00001, H2O)
- Hydroxymethylbilane (C01024, C40H46N4O17)
- Uroporphyrinogen I (C05766, C40H44N4O16)

[Substrate-product pairs]
- Hydroxymethylbilane / Uroporphyrinogen I (RC00864)

[Pathways]
- Porphyrin metabolism (map00860)
- Metabolic pathways (map01100)
- Biosynthesis of secondary metabolites (map01110)

[Comment]
- spontaneous
